RHEA:50408: 1-(2-aminophenyl)decane-1,3-dione = 2-heptyl-4(1H)-quinolone + H2O

Left side:
- 1-(2-aminophenyl)decane-1,3-dione: CHEBI:133039; formula C16H23NO2, charge 0; SMILES CCCCCCCC(=O)CC(=O)c1ccccc1N
Right side:
- 2-heptyl-4(1H)-quinolone [2-heptyl-4-quinolone]: CHEBI:62219; formula C16H21NO, charge 0; SMILES CCCCCCCc1cc(=O)c2ccccc2[nH]1
- H2O [water]: CHEBI:15377; formula H2O, charge 0; SMILES O
Reaction SMILES (left to right): CCCCCCCC(=O)CC(=O)C1=CC=CC=C1N>>CCCCCCCC1=CC(=O)C2=C(C=CC=C2)N1.[H]O[H]
Status: approved, chemically balanced.
Cross-references: MetaCyc RXN-17705; KEGG R11590
Comment: RHEA:50408 part of RHEA:50396

Literature: PMID:26811339, PMID:24239007
